RHEA:65800: a 3'-end 2'-deoxyribonucleotide-3'-(L-tyrosyl phosphate)-DNA + H2O = a 3'end (2'-deoxyribonucleotide 3'-phosphate)-DNA + L-tyrosine + H(+)

Left side:
- a 3'-end 2'-deoxyribonucleotide-3'-(L-tyrosyl phosphate)-DNA: GENERIC:16898; reactive part 3'-end 2'-deoxyribonucleotide 3'-(L-tyrosyl-phosphate) residue (CHEBI:157696)
- H2O [water]: CHEBI:15377; formula H2O, charge 0; SMILES O
Right side:
- a 3'end (2'-deoxyribonucleotide 3'-phosphate)-DNA: GENERIC:13864; reactive part 3'-end deoxyribonucleotide 3'-phosphate residue (CHEBI:138147)
- L-tyrosine [L-tyrosine zwitterion]: CHEBI:58315; formula C9H11NO3, charge 0; SMILES [NH3+][C@@H](Cc1ccc(O)cc1)C(=O)[O-]
- H(+) [hydron]: CHEBI:15378; formula H, charge 1; SMILES [H+]
Reaction SMILES (left to right): *[C@H]1C[C@H](OP(=O)([O-])OC2=CC=C(C[C@H]([NH3+])C(=O)[O-])C=C2)[C@@H](COP(*)(=O)[O-])O1.[H]O[H]>>*[C@H]1C[C@H](OP(=O)([O-])[O-])[C@@H](COP(*)(=O)[O-])O1.[NH3+][C@@H](CC1=CC=C(O)C=C1)C(=O)[O-].[H+]
Status: approved, chemically balanced.

Literature: PMID:22375014
